High-throughput cluster 149
Organism: Saccharomyces cerevisiae S288C
Source: YHTP2008, clusters from affinity purification and mass spectrometry

Subunits:
1. PAA1
2. PTC2
3. PTC3